The Nrf2/Keap1 signaling cascade in mechanobiology and bone health
The role of the Nrf2/Keap1 signaling cascade in mechanobiology and bone health. Carlie Priddy, et al. Bone Rep. 2021 Dec;15:101149. PMC8626578, F1

Molecular mechanisms of the Keap1-Nrf2 pathway. Under basal conditions, Nrf2 is bound by its sequestering protein, Kelch-like ECH-associated protein 1 (Keap1) in the cytoplasm. Keap1 prevents the translocation of Nrf2 to the nucleus and marks it for proteosomal degradation. Under stressed conditions, the cysteine residues which maintain the association with Nfr2 are oxidized, modifying their shape and releasing Nrf2. Unbound Nrf2 is then free to translocate to the nucleus for activation, initiating the cytoprotective signaling cascade.
